# ATP-citrate synthase (gene ACLY, UniProt P53396, HMDBP00010, locus 17q21.2); also called ATP-citrate (pro-S-)-lyase, Citrate cleavage enzyme, ACL

Organism: Homo sapiens
Type: enzyme
EC: 2.3.3.8
Location: Cytoplasm
General function: Involved in ATP citrate synthase activity
Specific function: ATP citrate-lyase is the primary enzyme responsible for the synthesis of cytosolic acetyl-CoA in many tissues. Has a central role in de novo lipid synthesis. In nervous tissue it may be involved in the biosynthesis of acetylcholine.
Domains: ATP-grasp_2 (PF08442), Citrate_synt (PF00285), CoA_binding (PF02629), Ligase_CoA (PF00549)

## Reactions
reaction R00352 (experimental data)

## Associated metabolites
Acetyl-CoA; Oxalacetic acid; Citric acid; Coenzyme A; Adenosine triphosphate; ADP; Phosphate

## Pathways
Citrate cycle (TCA cycle) (map00020); Glutaminolysis and Cancer (SMP02298); Transfer of Acetyl Groups into Mitochondria (SMP00466)

## Gene Ontology
Biological process: triglyceride biosynthetic process; positive regulation of cellular metabolic process; long-chain fatty-acyl-CoA biosynthetic process; energy reserve metabolic process; ATP catabolic process; coenzyme A metabolic process; citrate metabolic process; cellular carbohydrate metabolic process
Cellular component: cytosol; mitochondrion; plasma membrane; nucleus; citrate lyase complex
Component: intracellular part; cell part; cytoplasm
Function: binding; adenyl ribonucleotide binding; atp binding; adenyl nucleotide binding; purine nucleoside binding; nucleoside binding; transferase activity; catalytic activity; ligase activity; atp citrate synthase activity; ligase activity, forming carbon-sulfur bonds; coa-ligase activity; succinate-coa ligase activity; succinate-coa ligase (adp-forming) activity; transferase activity, transferring acyl groups; transferase activity, transferring acyl groups, acyl groups converted into alkyl on transfer
Molecular function: cofactor binding; metal ion binding; ATP binding; ATP citrate synthase activity; succinate-CoA ligase (ADP-forming) activity
Process: metabolic process; cellular carbohydrate metabolic process; primary metabolic process; carbohydrate metabolic process

## References
PMID 15489334, PMID 15592455, PMID 19608861, PMID 18669648, PMID 19690332, PMID 18691976, PMID 19369195, PMID 1371749, PMID 9116495, PMID 15302935, PMID 17081983, PMID 17924679, PMID 18187866, PMID 18088087